Drugs (cpd29212) in ModelSEED biochemistry

Formed in:
- Na+ [outside] + Drugs [inside] <=> Na+ [inside] + Drugs [outside] (rxn28618)
- H+ [outside] + Drugs [inside] <=> H+ [inside] + Drugs [outside] (rxn29099)
- Drugs [inside] <=> Drugs [outside] (rxn29105)
- 2 H+ [outside] + Drugs [inside] <=> 2 H+ [inside] + Drugs [outside] (rxn29225)